KRT10: innate immunity interactions
Curated in InnateDB. Organism: Homo sapiens.

- ADRB2 physically associates with KRT10 (physical association). coimmunoprecipitation, epithelial cell, embryonic kidney cell line, PMID 23798571
- FLG physically associates with KRT10 (physical association). anti tag coimmunoprecipitation, keratinocyte, keratinocyte cell line, PMID 22277945
- FLG physically associates with KRT10 (physical association). pull down, skin, PMID 22277945